Apomorphine
Rattus norvegicus, Comparative Toxicogenomics Database, MeSH D001058

Apomorphine results in increased expression of protein:
- Fos (PMID 10904129)

Apomorphine affects the expression of protein:
- Pvalb (PMID 15238432)

Apomorphine affects the secretion of protein:
- Sst (PMID 17961553)

Interactions in context:
- Apomorphine results in increased secretion of and results in increased activity of AMY1A protein (PMID 21173550)
- Atenolol inhibits the reaction [Apomorphine results in increased secretion of and results in increased activity of AMY1A protein] (PMID 21173550)
- Metoclopramide inhibits the reaction [Apomorphine results in increased secretion of and results in increased activity of AMY1A protein] (PMID 21173550)
- CCK protein results in decreased activity of Apomorphine (PMID 3561887)
- Naloxone inhibits the reaction [CCK protein results in decreased activity of Apomorphine] (PMID 3561887)
- DRD2 protein affects the susceptibility to Apomorphine (PMID 14639100, 2571179, 8103596)
- Risperidone inhibits the reaction [Apomorphine binds to and results in increased activity of DRD2 protein] (PMID 7520908)
- GDNF protein affects the susceptibility to [Apomorphine co-treated with Oxidopamine] (PMID 11771942)
- [1-((4-fluorobenzoylamino)ethyl)-4-(7-methoxy-1-naphthyl)piperazine hydrochloride binds to and results in increased activity of HTR1A protein] which results in decreased susceptibility to Apomorphine (PMID 8539317)
- [8-Hydroxy-2-(di-n-propylamino)tetralin binds to and results in increased activity of HTR1A protein] which results in decreased susceptibility to Apomorphine (PMID 8539317)
- tertatolol inhibits the reaction [[1-((4-fluorobenzoylamino)ethyl)-4-(7-methoxy-1-naphthyl)piperazine hydrochloride binds to and results in increased activity of HTR1A protein] which results in decreased susceptibility to Apomorphine] (PMID 8539317)
- tertatolol inhibits the reaction [[8-Hydroxy-2-(di-n-propylamino)tetralin binds to and results in increased activity of HTR1A protein] which results in decreased susceptibility to Apomorphine] (PMID 8539317)
- HTR6 protein results in increased susceptibility to Apomorphine (PMID 17920665)
- Ro4368554 inhibits the reaction [HTR6 protein results in increased susceptibility to Apomorphine] (PMID 17920665)
- Apomorphine inhibits the reaction [Reserpine results in increased expression of PENK mRNA] (PMID 17719177)
- SHH protein modified form affects the susceptibility to [Apomorphine co-treated with Oxidopamine] (PMID 11771942)
- [Reserpine co-treated with Apomorphine] results in increased expression of SYT7 mRNA (PMID 17719177)
- Apomorphine promotes the reaction [Reserpine results in increased expression of TAC1 mRNA] (PMID 17719177)

Effects on cell and tissue processes:
- Apomorphine results in increased glycosylation, in Hippocampus (PMID 6148936)
- Apomorphine results in increased glycosylation, in Corpus Striatum (PMID 6148936)
- Apomorphine results in increased glycosylation, in Neocortex (PMID 6148936)
- Apomorphine results in increased histamine secretion mediated by immunoglobulin, in Hypothalamus, Posterior (PMID 7683115)
- [Apomorphine co-treated with Rotenone] affects locomotion involved in locomotory behavior (PMID 23357119)
- Quercetin inhibits the reaction [[Apomorphine co-treated with Rotenone] affects locomotion involved in locomotory behavior] (PMID 23357119)
- [alpha-Amino-3-hydroxy-5-methyl-4-isoxazolepropionic Acid affects the susceptibility to Apomorphine] which affects motor behavior, in Pars Compacta (PMID 33400970)
- Apomorphine results in increased musculoskeletal movement (PMID 27108097)
- Edaravone inhibits the reaction [Rotenone promotes the reaction [Apomorphine results in increased musculoskeletal movement]] (PMID 27108097)
- PQQ Cofactor inhibits the reaction [Rotenone promotes the reaction [Apomorphine results in increased musculoskeletal movement]] (PMID 27108097)
- Rotenone promotes the reaction [Apomorphine results in increased musculoskeletal movement] (PMID 27108097)
- [Exenatide results in increased negative regulation of response to drug] which results in decreased susceptibility to Apomorphine, in Nervous System (PMID 28918840)
- Apomorphine inhibits the reaction [Rotenone affects neuromuscular process controlling balance] (PMID 31814881)
- [Rotenone results in increased positive regulation of response to drug] which results in increased susceptibility to Apomorphine, in Nervous System (PMID 28918840)
- Apomorphine affects regulation of blood pressure, in Cardiovascular System (PMID 11743364)
- Apomorphine affects regulation of heart rate, in Heart (PMID 15336313)
- Apomorphine results in decreased response to oxidative stress, in Heart (PMID 15336313)
- alpha-Amino-3-hydroxy-5-methyl-4-isoxazolepropionic Acid promotes the reaction [Apomorphine results in increased turning behavior] (PMID 30176255)
- Apomorphine results in increased turning behavior (PMID 30176255)
- N,N,N',N'-tetrakis(2-pyridylmethyl)ethylenediamine inhibits the reaction [alpha-Amino-3-hydroxy-5-methyl-4-isoxazolepropionic Acid promotes the reaction [Apomorphine results in increased turning behavior]] (PMID 30176255)
- ZnAF-2 analog inhibits the reaction [alpha-Amino-3-hydroxy-5-methyl-4-isoxazolepropionic Acid promotes the reaction [Apomorphine results in increased turning behavior]] (PMID 30176255)
- Apomorphine results in increased vasodilation, in Cerebral Cortex, Blood Vessels (PMID 3795972)
- Indomethacin inhibits the reaction [Apomorphine results in increased vasodilation], in Cerebral Cortex, Blood Vessels (PMID 3795972)
